Disease: Fukuyama congenital muscular dystrophy
KEGG disease H01957
Category: Inherited metabolic disorder

Fukuyama congenital muscular dystrophy (FCMD) is one of the most common autosomal recessive disorders in Japan. It is characterized by severe muscular dystrophy associated with brain malformation. FCMD is caused by mutations in the fukutin gene. Clinical manifestations include neonatal hypotonia, seizures, and delayed motor and speech development.

Genes:
* FKTN (fukutin)

Pathways:
* Mannose type O-glycan biosynthesis (hsa00515)

Parent group:
* Muscular dystrophy-dystroglycanopathy type A
* Congenital muscular dystrophies (CMD/MDC)
* Muscular dystrophy-dystroglycanopathy

Classification:
* Human diseases in ICD-11 classification > 08 Diseases of the nervous system > Diseases of neuromuscular junction or muscle > Primary disorders of muscles > 8C70  Muscular dystrophy

Cross-references:
* ICD-11: 8C70.6
* MeSH: D058494
* OMIM: 253800

References:
* Kobayashi K et al. An ancient retrotransposal insertion causes Fukuyama-type congenital muscular dystrophy. Nature 394:388-92 (1998) PMID:9690476
* Xiong H et al. Fukutin gene retrotransposal insertion in a non-Japanese Fukuyama congenital muscular dystrophy (FCMD) patient. Am J Med Genet A 149A:2403-8 (2009) doi:10.1002/ajmg.a.33057
